Organism: Koribacter versatilis (strain Ellin345)

Member: Queuine tRNA-ribosyltransferase, gene tgt (Acid345_0144), UniProt Q1IVF1, EC 2.4.2.29
  7-aminomethyl-7-carbaguanine + guanosine(34) in tRNA = 7-aminomethyl-7-carbaguanosine(34) in tRNA + guanine [RHEA:24104]
  Cofactors: Zn(2+)
  Evidence for the pathway: by sequence model

Pathway: tRNA-queuosine biosynthesis (trna modification) in Koribacter versatilis (strain Ellin345).
